Sphk2, sphingosine kinase 2 (Rattus norvegicus)
===============================================

Lipid-related gene in the LIPID MAPS Proteome Database (LMP013300). Gene ID 308589. UniProt Q6AYB2.

Alternate names: sphingosine kinase 2;
Map Location: 1q22
KEGG pathways: Calcium signaling pathway; Fc gamma R-mediated phagocytosis; Metabolic pathways; Sphingolipid metabolism; Sphingosine degradation; Tuberculosis; VEGF signaling pathway
Reactome pathways: Metabolism; Metabolism of lipids and lipoproteins; Sphingolipid de novo biosynthesis; Sphingolipid metabolism
GO function: NAD+ kinase activity (IEA); diacylglycerol kinase activity (IEA)
GO process: female pregnancy (IEP); protein kinase C-activating G-protein coupled receptor signaling pathway (IEA)
Domains: ATP-NAD kinase-like domain; Diacylglycerol kinase, catalytic domain